Organism: Mycobacterium bovis (strain ATCC BAA-935 / AF2122/97)

Sub-pathway: 5-aminolevulinate from L-glutamyl-tRNA(Glu)
Step 1 of 2: Glutamyl-tRNA reductase, gene hemA (BQ2027_MB0521), UniProt P64329, EC 1.2.1.70
  (S)-4-amino-5-oxopentanoate + tRNA(Glu) + NADP(+) = L-glutamyl-tRNA(Glu) + NADPH + H(+) [RHEA:12344]
  Function: Catalyzes the NADPH-dependent reduction of glutamyl-tRNA(Glu) to glutamate 1-semialdehyde (GSA).
  Evidence for the pathway: by sequence model
Step 2 of 2: Glutamate-1-semialdehyde 2,1-aminomutase, gene hemL (BQ2027_MB0537), UniProt P63507, EC 5.4.3.8
  (S)-4-amino-5-oxopentanoate = 5-aminolevulinate [RHEA:14265]
  Cofactors: pyridoxal 5'-phosphate
  Location: Cytoplasm

Sub-pathway: coproporphyrinogen-III from 5-aminolevulinate
Step 2 of 4: Porphobilinogen deaminase, gene hemC (BQ2027_MB0523), UniProt P64337, EC 2.5.1.61
  4 porphobilinogen + H2O = hydroxymethylbilane + 4 NH4(+) [RHEA:13185]
  Cofactors: dipyrromethane
  Function: Tetrapolymerization of the monopyrrole PBG into the hydroxymethylbilane pre-uroporphyrinogen in several discrete steps.
Step 4 of 4: Uroporphyrinogen decarboxylase, gene hemE (BQ2027_MB2697C), UniProt Q7TY47, EC 4.1.1.37
  uroporphyrinogen III + 4 H(+) = coproporphyrinogen III + 4 CO2 [RHEA:19865]
  Location: Cytoplasm
  Function: Catalyzes the decarboxylation of four acetate groups of uroporphyrinogen-III to yield coproporphyrinogen-III.
  Evidence for the pathway: by sequence model

Pathway: protoporphyrin-IX biosynthesis (porphyrin-containing compound metabolism) in Mycobacterium bovis (strain ATCC BAA-935 / AF2122/97).
